Chl1 (MGI:MGI:1098266)
Organism: Mus musculus
Type: Gene Ontology causal activity model

Annotated activities:
- Chl1 acts causally upstream of or within exploration behavior [PMID 12391163]
- Chl1 acts causally upstream of or within adult locomotory behavior [PMID 14659567]
- Chl1 acts causally upstream of or within neuron projection development (occurs in neuron) [PMID 10103075]
- Chl1 acts causally upstream of or within cognition [PMID 14659567]
- Chl1 acts causally upstream of or within axon guidance [PMID 12391163]
- Chl1 acts causally upstream of or within not homophilic cell-cell adhesion [PMID 10103075]
- Chl1 acts causally upstream of or within neuron migration (occurs in cerebral cortex; results in movement of CNS neuron (sensu Vertebrata)) [PMID 15504324]
Other statements:
- Chl1 (located in apical part of cell (part of occipital cortex; part of pyramidal neuron)) [PMID 15504324]
- Chl1 (located in dendrite (part of pyramidal neuron; part of occipital cortex)) [PMID 15504324]